Organism: Prochlorococcus marinus (strain MIT 9313)

Sub-pathway: 3-deoxy-D-manno-octulosonate from D-ribulose 5-phosphate
Step 2 of 3: 2-dehydro-3-deoxyphosphooctonate aldolase, gene kdsA (PMT_1925), UniProt Q7V4M4, EC 2.5.1.55
  D-arabinose 5-phosphate + phosphoenolpyruvate + H2O = 3-deoxy-alpha-D-manno-2-octulosonate-8-phosphate + phosphate [RHEA:14053]
  Location: Cytoplasm
  Evidence for the pathway: by sequence model

Pathway: 3-deoxy-D-manno-octulosonate biosynthesis (carbohydrate biosynthesis) in Prochlorococcus marinus (strain MIT 9313).
